Protein: PPP1R16B (protein phosphatase 1 regulatory subunit 16B)
Species: Homo sapiens
Database: PhosphoSitePlus regulatory sites
Protein type: Motility/polarity/chemotaxis; Protein phosphatase, regulatory subunit
UniProt: Q96T49

Modified sites with a known effect (4):
- S69 phosphorylation: KKVSFEAsVALLEAS | function: intracellular localization | process: cell motility, induced | PMID 34343028
- S331 phosphorylation: SQLRHKSsLSRRTSS | function: molecular association, regulation; intracellular localization; activity, inhibited | protein binding: ERM (disrupted) | note: membrane localization | PMID 27939168
- S333 phosphorylation: LRHKSSLsRRTSSAG | function: phosphorylation | note: increases phosphorylation of MLC2 | PMID 31315927
- S337 phosphorylation: SSLSRRTsSAGSRGK | function: phosphorylation | note: increases phosphorylation of MLC2 | PMID 31315927
